RRP15 (SGD:S000006347)
GO-CAM causal activity model. Organism: Saccharomyces cerevisiae S288C.

Annotated activities:
- RRP15 acts in maturation of LSU-rRNA from tricistronic rRNA transcript (SSU-rRNA, 5.8S rRNA, LSU-rRNA) [mutant phenotype: PMID 15769876]
- RRP15 acts in maturation of 5.8S rRNA from tricistronic rRNA transcript (SSU-rRNA, 5.8S rRNA, LSU-rRNA) [mutant phenotype: PMID 15769876]
- RRP15 has no recorded molecular function [no data found: GO_REF:0000015]
Other statements:
- RRP15 (located in nucleolus) [high throughput direct assay: PMID 14562095]
- RRP15 (located in nucleus) [high throughput direct assay: PMID 14562095]
- RRP15 (part of preribosome, large subunit precursor) [direct assay: PMID 15769876]